# BREAKFIELD_ADJUSTED_XXX-MIR169LX1

Organism: Arabidopsis thaliana
Source: PlantGSEA

Predicted and Adjusted targets of ath-miR169l-star according to Breakfield et al., Genome Research 2011.

Genes (12):
AT2G43500 AT3G42060 AT3G57740 AT5G48470 AT5G61550 ATR CCB1 EMB2729 HXK2 NADK2 TIC110 UBP15

Collection: other
